A mathematical model

Compartments: EC; cell; PM

Species
- C_PM [PM]: initial 0
- A_PM [PM]: initial 1000
- B_PM [PM]: initial 1000

Reactions
1. r1: A_PM [PM] + B_PM [PM] <=> C_PM [PM]
   rate = (((Kf * A_PM) * B_PM) - (Kr * C_PM))
   with Kf = 3.07 um2.s-1.molecules-1, Kr = 3.07 s-1
   in PM

Parameters
common_delta_A = 1 s-1

This is Rev2D_ka10_kon3.07 (Virtual Cell model, repository mjohn218/NIMBioS-Data).



cloned from 'Fig3' owned by user osmanjhuedu
cloned from 'CSHL 2012 Exercise 7' owned by user ion
cloned from 'CSH_2010_circadian_clock_ODEonly' owned by user les
cloned from 'CSH_2010_circadian_clock' owned by user boris
Minimal model of circadian clock, Vilar et al., PNAS (2002)